Regulon: Lysine regulon
Organism: Macrococcus caseolyticus JCSC5402
Source: RegPrecise 3
Regulator type: RNA regulatory element
Size: 9 genes in 2 operons
Method: comparative genomics reconstruction; positions are relative to the first gene's start codon
Biological process: Lysine biosynthesis
Effector: Lysine
Regulator family: RF00168
Regulog: Lysine - Staphylococcaceae

Regulated operons:
Operon lysP
  Element: TCGTTGAGGTAGAGG... at -171 (score 101.6); TCGTTGAGGTAGAGG... at -171 (score 101.6)
  lysP (MCCL_1346): Lysine-specific permease
Operon lysC-asd-dapA-dapB-dapD-dapL-dapX-lysA
  Element: GAAACAGATGAGGCG... at -244 (score 88.7)
  lysC (MCCL_1048): Aspartokinase (EC 2.7.2.4)
  asd (MCCL_1049): Aspartate-semialdehyde dehydrogenase (EC 1.2.1.11)
  dapA (MCCL_1050): Dihydrodipicolinate synthase (EC 4.2.1.52)
  dapB (MCCL_1051): Dihydrodipicolinate reductase (EC 1.3.1.26)
  dapD (MCCL_1052): 2,3,4,5-tetrahydropyridine-2,6-dicarboxylate N-acetyltransferase (EC 2.3.1.89)
  dapL (MCCL_1053): N-acetyl-L,L-diaminopimelate deacetylase (EC 3.5.1.47)
  dapX (MCCL_1054): Diaminopimelate epimerase alternative form predicted for S.aureus (EC 5.1.1.7)
  lysA (MCCL_1055): Diaminopimelate decarboxylase (EC 4.1.1.20)
